Relations of Homo sapiens MIR6858 in Comparative Toxicogenomics Database, through Pathway Commons

MIR6858 is affected by decabromodiphenyl ether [PMID 34166751]; toluene [PMID 28245982].